Betaine degradation: steps and enzymes across species

Class: Amine and polyamine degradation. Curated in 9 organisms.

Sub-pathway: sarcosine from betaine
Step 1 of 2:
- Betaine--homocysteine S-methyltransferase 1 (EC 2.1.1.5), 9 proteins: L-homocysteine + glycine betaine = N,N-dimethylglycine + L-methionine
Step 2 of 2:
- Dimethylglycine dehydrogenase, mitochondrial (EC 1.5.8.4), 3 proteins: (6S)-5,6,7,8-tetrahydrofolyl-(gamma-L-Glu)(n) + N,N-dimethylglycine + oxidized [electron-transfer flavoprotein] + H(+) = (6R)-5,10-methylenetetrahydrofolyl-(gamma-L-Glu)(n) + sarcosine + reduced [electron-transfer flavoprotein]
